carnosine N-methyltransferase
EC 2.1.1.22
Class: Transferases > Transferring one-carbon groups > Methyltransferases
Systematic name: S-adenosyl-L-methionine:carnosine N-methyltransferase

[Reaction]
* S-adenosyl-L-methionine + carnosine = S-adenosyl-L-homocysteine + anserine

[Reactions in KEGG]
* S-Adenosyl-L-methionine + Carnosine <=> S-Adenosyl-L-homocysteine + beta-Alanyl-N(pi)-methyl-L-histidine (R02144)

[Substrates]
* S-adenosyl-L-methionine; carnosine

[Products]
* S-adenosyl-L-homocysteine; anserine

[Pathways]
* Histidine metabolism (map00340)
* Metabolic pathways (map01100)

[Orthologs]
* carnosine N-methyltransferase (K22437)
* carnosine N-methyltransferase (CARNMT1, K19787): human CARNMT1; budding yeast YNL092W; Arabidopsis AT2G32160, AT2G32170

[History]
* EC 2.1.1.22 created 1972

[References]
* McManus IR. Enzymatic synthesis of anserine in skeletal muscle by N-methylation of carnosine. J Biol Chem 237:1207-1211 (1962)
